mithramycin biosynthesis

Organisms with evidence: Streptomyces argillaceus
Source: MetaCyc
The source copy stores no step order; order and directions below are inferred from shared metabolites.

Reactions in order:
1. an [acp] domain within a polyketide synthase + acetyl-CoA + 9 malonyl-CoA + 9 H+ => 3,5,7,9,11,13,15,17,19-nonaoxoicosanoyl-[PKS-acp] + 9 CO2 + 10 coenzyme A (EC 2.3.1.-; RXN-13383)
   enzyme: mithramycin polyketide synthase [Streptomyces argillaceus], encoded by mtmS (Q53673) + mtmK (Q53672) + mtmP (Q53671)
   follows step 6
2. 3,5,7,9,11,13,15,17,19-nonaoxoicosanoyl-[PKS-acp] => 6-[5-hydroxy-3-oxo-2-(3,5,7-trioxooctanoyl)phenyl]-3,5-dioxohexanoyl-[PKS-acp] + H2O (EC 4.2.1.-; RXN-17999)
   enzyme: 3,5,7,9,11,13,15,17,19-nonaoxoicosanoate cyclase/dehydratase [Streptomyces argillaceus], encoded by mtmQ (Q53669)
3. 6-[5-hydroxy-3-oxo-2-(3,5,7-trioxooctanoyl)phenyl]-3,5-dioxohexanoyl-[PKS-acp] => 2-[4,5,7,10-tetrahydroxy-3-(3-oxobutanoyl)anthracen-2-yl]acetyl-[PKS-acp] + 2 H2O (RXN-18000)
   enzyme: 6-[5-hydroxy-3-oxo-2-(3,5,7-trioxooctanoyl)phenyl]-3,5-dioxohexanoate cyclase/hydratase [Streptomyces argillaceus], encoded by mtmY (Q194Q6)
4. 2-[4,5,7,10-tetrahydroxy-3-(3-oxobutanoyl)anthracen-2-yl]acetyl-[PKS-acp] + oxygen => 2-oxo-2-[4,5,7,10-tetrahydroxy-3-(3-oxobutanoyl)anthracen-2-yl]acetyl-[PKS-acp] + H2O (EC 1.13.99.-; RXN-13386)
   enzyme: 2-[4,5,7,10-tetrahydroxy-3-(3-oxobutanoyl)anthracen-2-yl]acetate monooxygenase [Streptomyces argillaceus], encoded by mtmOI (Q194Q7)
5. 2-oxo-2-[4,5,7,10-tetrahydroxy-3-(3-oxobutanoyl)anthracen-2-yl]acetyl-[PKS-acp] + NADPH + H+ => (2S)-2-hydroxy-2-[4,5,7,10-tetrahydroxy-3-(3-oxobutanoyl)anthracen-2-yl]acetyl-[PKS-acp] + NADP+ (EC 1.1.1.-; RXN-13387)
   enzyme: (2S)-2-hydroxy-2-[4,5,7,10-tetrahydroxy-3-(3-oxobutanoyl)anthracen-2-yl]acetate dehydrogenase [Streptomyces argillaceus], encoded by mtmTII (Q194R2)
6. (2S)-2-hydroxy-2-[4,5,7,10-tetrahydroxy-3-(3-oxobutanoyl)anthracen-2-yl]acetyl-[PKS-acp] => (4S)-2-acetyl-3,4,8,10,11,12-hexahydroxy-1,4-dihydrotetracen-1-one + an [acp] domain within a polyketide synthase + H+ (RXN-13388)
   no enzyme is linked to this step in the database
7. (4S)-2-acetyl-3,4,8,10,11,12-hexahydroxy-1,4-dihydrotetracen-1-one + oxygen + 2 NADPH + 3 H+ => 4-demethylpremithracinone + H2O + 2 NADP+ (RXN-13389)
   enzyme: (4S)-2-acetyl-3,4,8,10,11,12-hexahydroxy-1,4-dihydrotetracen-1-one monooxygenase [Streptomyces argillaceus], encoded by mtmOII (Q194R1)
8. S-adenosyl-L-methionine + 4-demethylpremithracinone => premithracinone + S-adenosyl-L-homocysteine + H+ (EC 2.1.1.-; RXN-13390)
   enzyme: demethylpremithracinone o-methyltransferase [Streptomyces argillaceus], encoded by mtmMI (Q194P7)
9. premithracinone + dTDP-α-D-olivose => premithramycin A1 + dTDP + H+ (EC 2.4.1.-; RXN-13375)
   enzyme: premithracinone:dTDP-D-olivose D-olivosyltransferase [Streptomyces argillaceus], encoded by mtmGIV (Q194Q0)
10. premithramycin A1 + dTDP-β-D-oliose => premithramycin A2 + dTDP + H+ (EC 2.4.1.-; RXN-13376)
   enzyme: premithramycin A1:dTDP-D-oliose D-oliosyltransferase [Streptomyces argillaceus], encoded by mtmGIII (Q194P9)
11. premithramycin A2 + dTDP-D-mycarose => 9-demethylpremithramycin A3 + dTDP + H+ (EC 2.4.1.-; RXN-13377)
   enzyme: premithramycin A2:dTDP-D-mycarose D-mycarosyltransferase [Streptomyces argillaceus], encoded by mtmGIV (Q194Q0)
12. S-adenosyl-L-methionine + 9-demethylpremithramycin A3 => premithramycin A3 + S-adenosyl-L-homocysteine + H+ (EC 2.1.1.-; RXN-13378)
   enzyme: premithramycin A3 methyltransferase [Streptomyces argillaceus], encoded by mtmMII (Q194P8)
13. premithramycin A3 + dTDP-α-D-olivose => 3A-deolivosylpremithramycin B + dTDP + H+ (EC 2.4.1.-; RXN-13380)
   enzyme: premithramycin A3:dTDP-D-olivose D-olivosyltransferase [Streptomyces argillaceus], encoded by mtmGI (Q194P5)
14. 3A-deolivosylpremithramycin B + dTDP-α-D-olivose => premithramycin B + dTDP + H+ (EC 2.4.1.-; RXN-13381)
   enzyme: 3A-deolivosylpremithramycin B:dTDP-D-olivose D-olivosyltransferase [Streptomyces argillaceus], encoded by mtmGII (Q194P6)
15. premithramycin B + oxygen + NADPH + H+ => premithramycin B lactone + H2O + NADP+ (EC 1.14.13.-; RXN-13382)
   enzyme: premithramycin B monooxygenase [Streptomyces argillaceus], encoded by mtmOIV (Q194P4); cofactors: FAD
16. premithramycin B lactone + H2O => mithramycin DK + CO2 (RXN-13384; spontaneous)
17. mithramycin DK + NADPH + H+ => mithramycin + NADP+ (EC 1.1.1.-; RXN-13385)
   enzyme: mithramycin dehydrogenase [Streptomyces argillaceus], encoded by mtmW (Q194Q1)

Genes (16): mtmS, mtmK, mtmP, mtmQ, mtmY, mtmOI, mtmTII, mtmOII, mtmMI, mtmGIV, mtmGIII, mtmMII, mtmGI, mtmGII, mtmOIV, mtmW

Identifier: PWY-7045
Pathway class: Antibiotic Biosynthesis
Expected taxonomic range: Bacteria
